Text mining of the figure suggests these Homo sapiens genes: SCAP, ACLY, RXRA, ACACA, FAS, CREM, SAMD9L, LPIN1, SESN2, ACAT2, MVK, PMVK, MVD, IDI1, FDPS, LSS, ACSS2, SOD1, SOD2

Caption: Analyses of differentially expressed genes regulated by fasting in all three tissues revealing an involvement of p53 and Srebp signaling pathway. (A) Venn diagram of genes differentially regulated (1.3x, FDR5) in WAT, LIV, and SM and their intersections. (B) Two hundred genes differentially regulated in all three tissues were submitted to DAVID functional annotation using GO terms and KEGG pathways. Count shows the number of mapped genes and Benjamini-Hochberg’s correction was used for adjusting p-value for multiple testing. (C) Metacore mapping as obtained from analysis with the commonly regulated gene list. The thermometers display expression levels of mapped genes (1: WAT, 2: SM, 3: LIV). (D) Heatmap of p53 target genes discussed in the text. Values are log2 transformed. White dots mark highest expression between the 3 tissues. (E) and (F) Manually compiled heatmaps indicating expression levels of genes comprising the FA (E) and cholesterol biosynthesis (F) pathways. Values are log2 transformed. White dots mark highest expression between the 3 tissues.
Paper: Metabolite and transcriptome analysis during fasting suggest a role for the p53-Ddit4 axis in major metabolic tissues. Michael Schupp, et al. BMC Genomics. 2013;14:758-758. PMC3907060, F4
Pathway figure: Analyses of differentially expressed genes regulated by fasting in all three tissues revealing an involvement of p53 and Srebp signaling pathway
